SynGO synapse annotation of Rpl23
GO-CAM causal activity model. Organism: Mus musculus.
Rationale: 18/5/2018 Pim rule: NAS_CPLX_1 rationale: Ribosomes are present in the axonal compartment (Fig.1, RL22 used as marker protein using the RiboTag mouse line; electron and fluorescence microscopy) and protein translation is shown to occur in this compartment (PMID:27321671). RL23 is a generally accepted constituent of the ribosome. No functions of RL23 are known independent from the ribosomal complex. Inference to term "ribosome (GO:0005840)" part_of "presynapse (GO:0098793)" is trivial. C_ref CC: SynGO ID #1681 ("presynaptic ribosome") P_inf CC: SynGO ID #3156 P_inf CC additional: - Biesemann et al.(2014), PMID:24413018, TableS1, prep:synapse - Collins et al.(2006), PMID:16635246, consensus, prep:psd - Distler et al.(2014), PMID:25211037, Table S1, prep:synapse Complex membership: RL23protein is a fixed member of the 60S ribosomal subunit complex. - Shown in crystal structure (PMID:28138070, see Fig.1, name: ul14) - GO annotations to "structural constituent of ribosome (GO:0003735)" (ISO and IEA). Experimental description: "In-depth protein profiling of the postsynaptic density from mouse hippocampus using data-independent acquisition proteomics."

Annotated activities:
1. activity of Rpl23 [author statement without traceable support: PMID 25211037]
   occurs in: ribosome (part of presynapse) [PMID 25211037]

Gene products: Rpl23